MNXR175903: N1-acetyl-N2-formyl-5-methoxykynuramine synthase

Reaction: melatonin (MNXM726720) + H2O2 (MNXM732620) = N-gamma-Acetyl-N-2-Formyl-5-Methoxykynurenamine (MNXM730865)
Not balanced or not checked.

The same reaction in each source database:
- ModelSEED rxn21372 (N1-acetyl-N2-formyl-5-methoxykynuramine synthase; RXN-11071.c): H2O2 + Melatonin = 2 H+ + Formyl-N-acetyl-5-methoxykynurenamine
